# CCL20
Organism: Homo sapiens
Identifier: P78556
Protein name: C-C motif chemokine 20

Regulation collected from pathway and interaction resources:
FOXL2 (Forkhead box protein L2) activates CCL20 [SPIKE; PMID 17360647]
Signalling regulators without a cited paper, each activates CCL20: CXCR4, IL21, PRL, TNF [Wang]
NFKB1+RELA complex induces transcription of CCL20 [CytReg, ExTRI, SIGNOR, TRRUST; PMID 11581170, 11749970, 12414801, 16409294, 18089854, 19303953, 19324905, 19939449, 21825016, 21852561, 22240809, 22319003, 25918170, 31561620]
NFKB1 complex induces transcription of CCL20 [CytReg, ExTRI, TRRUST; PMID 11581170, 11749970, 12414801, 16409294, 18089854, 19303953, 19324905, 19939449, 21825016, 21852561, 22240809, 22319003, 25918170]
NFKB1+NFKB2 complex induces transcription of CCL20 [CytReg, ExTRI, TRRUST; PMID 11581170, 11749970, 12414801, 16409294, 18089854, 19303953, 19324905, 19939449, 21825016, 21852561, 22240809, 22319003, 25918170]
NFKB1+REL complex induces transcription of CCL20 [CytReg, ExTRI, TRRUST; PMID 11581170, 11749970, 12414801, 16409294, 18089854, 19303953, 19324905, 19939449, 21825016, 21852561, 22240809, 22319003, 25918170]
NFKB1+RELB complex induces transcription of CCL20 [CytReg, ExTRI, TRRUST; PMID 11581170, 11749970, 12414801, 16409294, 18089854, 19303953, 19324905, 19939449, 21825016, 21852561, 22240809, 22319003, 25918170]
NFKB2 complex induces transcription of CCL20 [CytReg, ExTRI, TRRUST; PMID 11581170, 11749970, 12414801, 16409294, 18089854, 19303953, 19324905, 19939449, 21825016, 21852561, 22240809, 22319003, 25918170]
NFKB2+REL complex induces transcription of CCL20 [CytReg, ExTRI, TRRUST; PMID 11581170, 11749970, 12414801, 16409294, 18089854, 19303953, 19324905, 19939449, 21825016, 21852561, 22240809, 22319003, 25918170]
NFKB2+RELA complex induces transcription of CCL20 [CytReg, ExTRI, TRRUST; PMID 11581170, 11749970, 12414801, 16409294, 18089854, 19303953, 19324905, 19939449, 21825016, 21852561, 22240809, 22319003, 25918170]
NFKB2+RELB complex induces transcription of CCL20 [CytReg, ExTRI, TRRUST; PMID 11581170, 11749970, 12414801, 16409294, 18089854, 19303953, 19324905, 19939449, 21825016, 21852561, 22240809, 22319003, 25918170]
REL complex induces transcription of CCL20 [CytReg, ExTRI, TRRUST; PMID 11581170, 11749970, 12414801, 16409294, 18089854, 19303953, 19324905, 19939449, 21825016, 21852561, 22240809, 22319003, 25918170]
RELA complex induces transcription of CCL20 [CytReg, ExTRI, TRRUST; PMID 11581170, 11749970, 12414801, 16409294, 18089854, 19303953, 19324905, 19939449, 21825016, 21852561, 22240809, 22319003, 25918170]
RELA+RELB complex induces transcription of CCL20 [CytReg, ExTRI, TRRUST; PMID 11581170, 11749970, 12414801, 16409294, 18089854, 19303953, 19324905, 19939449, 21825016, 21852561, 22240809, 22319003, 25918170]
RELB complex induces transcription of CCL20 [CytReg, ExTRI, TRRUST; PMID 11581170, 11749970, 12414801, 16409294, 18089854, 19303953, 19324905, 19939449, 21825016, 21852561, 22240809, 22319003, 25918170]
REL+RELA complex induces transcription of CCL20 [CytReg, ExTRI, TRRUST; PMID 11581170, 11749970, 12414801, 16409294, 18089854, 19303953, 19324905, 19939449, 21825016, 21852561, 22240809, 22319003, 25918170]
REL+RELB complex induces transcription of CCL20 [CytReg, ExTRI, TRRUST; PMID 11581170, 11749970, 12414801, 16409294, 18089854, 19303953, 19324905, 19939449, 21825016, 21852561, 22240809, 22319003, 25918170]
RELA (Transcription factor p65) induces transcription of CCL20 [CytReg, ExTRI, RegNetwork, TRED, TRRUST, DoRothEA confidence A; PMID 11581170, 11749970, 12414801, 19303953, 19324905, 21825016, 21852561, 22240809, 22319003]
NFKB1 (Nuclear factor NF-kappa-B p105 subunit) induces transcription of CCL20 [ARACNe-GTEx, CytReg, ExTRI, KEGG, TRRUST, DoRothEA confidence D; PMID 11581170, 11749970, 18089854, 19303953, 19324905, 19939449, 22240809, 25918170]
FOXO1 (Forkhead box protein O1) induces transcription of CCL20 [CytReg, ExTRI, NTNU.Curated, Pavlidis2021; PMID 22240809, 25918228]
AR (Androgen receptor) regulates transcription of CCL20 [HTRIdb; PMID 20610535]
CEBPB (CCAAT/enhancer-binding protein beta) induces transcription of CCL20 [CytReg, ENCODE-proximal, ExTRI, KEGG; PMID 22911498]
CEBPD (CCAAT/enhancer-binding protein delta) induces transcription of CCL20 [SIGNOR, TRRUST, DoRothEA confidence D; PMID 23028973]
ELF3 (ETS-related transcription factor Elf-3) induces transcription of CCL20 [ExTRI, NTNU.Curated; PMID 12414801]
FOS (Protein c-Fos) induces transcription of CCL20 [GEREDB, KEGG; PMID 19350575]
HIF1A (Hypoxia-inducible factor 1-alpha) regulates transcription of CCL20 [HTRIdb; PMID 19828020]
KLF6 (Krueppel-like factor 6) induces transcription of CCL20 [ExTRI, NTNU.Curated; PMID 21109018]
NFKB2 (Nuclear factor NF-kappa-B p100 subunit) induces transcription of CCL20 [CytReg; PMID 19303953]
PPARG (Peroxisome proliferator-activated receptor gamma) represses transcription of CCL20 [ExTRI, NTNU.Curated; PMID 21109018]
REL (Proto-oncogene c-Rel) induces transcription of CCL20 [ExTRI, NTNU.Curated; PMID 19324905]
RELB (Transcription factor RelB) induces transcription of CCL20 [CytReg; PMID 19303953]
SMAD3 (SMAD family member 3) induces transcription of CCL20 [CytReg; PMID 25918170]
SMAD4 (SMAD family member 4) induces transcription of CCL20 [CytReg; PMID 25918170]
SP1 (Transcription factor Sp1) induces transcription of CCL20 [ENCODE-proximal, ExTRI, NTNU.Curated, RegNetwork, TRED, DoRothEA confidence D; PMID 12414801]
STAT3 (Signal transducer and activator of transcription 3) induces transcription of CCL20 [CytReg, ExTRI, NTNU.Curated; PMID 22319003]
Transcription factors without a cited paper, each regulates transcription of CCL20: FOXL2 [TFe, DoRothEA confidence A]
hsa-miR-183 targets the mRNA of CCL20 [miRTarBase; PMID 31608699]
hsa-miR-21 targets the mRNA of CCL20 [miRTarBase; PMID 22001440]
SRA1 acts on CCL20 [LncRNADisease; PMID 20219889]
Binding partners, no direction known: RALBP1 [HINT, SPIKE; PMID 17703191, 18239685]; VCAN [HPRD, InnateDB; PMID 11083865]

Intercellular roles and location: extracellular, intracellular, ligand, secreted
SIGNOR pathways: Chemokines PDAC